Organism: Homo sapiens
Category: Metabolite Pathway / Drug Action

Summary:
The pharmacological activity of aripiprazole lauroxil is thought to be mainly mediated by its metabolite aripiprazole, and to a lesser extent, dehydro-aripiprazole. Aripiprazole functions as a partial agonist at the dopamine D2 and the serotonin 5-HT1A receptors, and as an antagonist at the serotonin 5-HT2A receptor

Proteins:
Nuclear factor NF-kappa-B p105 subunit (NFKB1, P19838); Inositol 1,4,5-trisphosphate receptor type 1 (ITPR1, Q14643); Protein kinase C alpha type (PRKCA, P17252); Voltage-dependent P/Q-type calcium channel subunit alpha-1A (CACNA1A, O00555); Voltage-dependent L-type calcium channel subunit beta-1 (CACNB1, Q02641); Voltage-dependent calcium channel subunit alpha-2/delta-2 (CACNA2D2, Q9NY47); Histamine H1 receptor (HRH1, P35367); Phospholipase

Genes in the diagram:
PRKCB, GNAQ, PLCB1

Compounds and other labels in the diagram:
Antigen; Aripiprazole; Calcium; diacylglycerol; Histamine; Inhibition; Inositol 1,4,5-trisphosphate; Phosphatidylinositol 4,5-bisphosphate; Protein

References:
PMID 22035879, PMID 7913608, PMID 2174351, PMID 31869110, PMID 29126136, PMID 11118617, PMID 10760467, PMID 9628581, PMID 7945203, PMID 7852357, PMID 7500840, PMID 11176968, PMID 10049321, PMID 8898206, PMID 1385409, PMID 1309651, PMID 7916667, PMID 9880589, PMID 10766861, PMID 10762351, PMID 3755548, PMID 3666134, PMID 10493829

Pathway: Aripiprazole lauroxil H1-Antihistamine Immune Response Action Pathway (SMP0175161, PW176848)